A compound

Properties:
Formula: C30H41FO7
Exact mass: 532.2836
Mol weight: 532.6407

This compound is Triamcinolone hexacetonide.
KEGG compound C08185

Comment:
Same as: D00985

Cross-references:
CAS: 5611-51-8
PubChem: 10385
ChEBI: 9670
NIKKAJI: J8.026H
